Reaction: adenosylcob(III)inamide-GDP + alpha-ribazole 5'-phosphate = GMP + adenosylcob(III)alamin
Not balanced or not checked.

The same reaction in each source database:
- BiGG: Adenosylcobalamin + GMP C10H12N5O8P + H+ = N1-(5-Phospho-alpha-D-ribosyl)-5,6-dimethylbenzimidazole + Adenosine-GDP-cobinamide

Names: ADOCBLS2 2

Source identifiers: BiGG ADOCBLS2_2
MetaNetX MNXR154420
